Pathway figure: Proposed molecular mechanisms of fisetin-induced G2/M arrest, apoptosis, and autophagy in uterine leiomyomas
Paper: Fisetin induces apoptosis in uterine leiomyomas through multiple pathways. Jin-Woo Lee, et al. Sci Rep. 2020;10:7993. PMC7224361, F6

Caption: Schematic diagram of the proposed molecular mechanisms of fisetin-induced G2/M arrest, apoptosis, and autophagy in uterine leiomyomas. The schematic diagram delineates the extrinsic (death receptor) and intrinsic (mitochondrial) pathways of fisetin-induced apoptosis. Fisetin may induce apoptosis through both pathways. Mitochondria act as major control points involving the regulation of apoptosis. Uterine leiomyomas cells were exposed to fisetin, and the phagosomes were converted to double-layered membranes of autophagosomes through increasing expression levels of Atg proteins including Beclin-1and Atg-7, while LC3-I is converted to LC3-II. The inhibition of the Akt/mTOR signaling pathway contributes to the accumulation of LC3-II, which suggests that the pathway is upstream of fisetin-induced autophagy. Once the autophagosome develops, its maturation is complete upon fusion with a lysosome to form an autophagolysosome. Eventually, fisetin induces programmed cell death. In addition, phosphorylation of p53 stimulates its activation of p21, resulting in cell cycle arrest in G2/M through inhibiting cyclin B1 (CCNB1) expression and activity.
